A compound

Properties
  Formula: C5H11NO2
  Exact mass: 117.0790
  Mol weight: 117.15

Reactions
  (2S)-2-{[1-(R)-Carboxyethyl]amino}pentanoate + NAD+ + H2O <=> this compound + Pyruvate + NADH + H+ (R03732, EC 1.5.1.28)

Classification
  Lipids > FA  Fatty acyls > FA01 Fatty Acids and Conjugates > FA0110 Amino fatty acids

The compound described above: L-Norvaline
KEGG compound C01826
Also called: L-2-Aminovaleric acid; L-2-Aminopentanoic acid; (S)-2-Aminopentanoic acid

Comment
  D-Norvaline

Cross-references
  CAS: 6600-40-4
  PubChem: 4949
  ChEBI: 18314
  LIPIDMAPS: LMFA01100041
  PDB-CCD: NVA[PDBj]
  NIKKAJI: J9.213D
